Caption: Conceptual diagram of host/receptor cell infection after attachment with coronaviruses (SARS-CoV-2) and signaling pathways of virulent pathogens render overexpression of genetic and serological markers that help in the biochemical balance of cell survival and cell death after virulence. Nanodrugs can pass the physiological and anatomical barriers of the respiratory system and can act as anticoagulants.
Paper: Biomedical application, drug delivery and metabolic pathway of antiviral nanotherapeutics for combating viral pandemic: A review. Santanu Mukherjee, et al. Environ Res. 2020 Dec;191:110119-110119. PMC7443328, Fig. 3
Pathway figure: Biomedical application, drug delivery and metabolic pathway of antiviral nanotherapeutics for combating viral pandemic: A review
